Atg13 (MGI:MGI:1196429)
GO-CAM causal activity model. Organism: Mus musculus.

Annotated activities:
- Atg13 acts causally upstream of or within autophagosome assembly [sequence orthology: GO_REF:0000008]
Other statements:
- Atg13 (part of Atg1/ULK1 kinase complex) [direct assay: PMID 19211835]